Text mining of the figure suggests these Homo sapiens genes: MAPK3, TGFB3, TGFB2, SMAD7, SMAD9, SMAD3, SMAD2, MAPK1, SMAD6, SMAD1, SMAD4, TGFB1, SERPINE1, SGCB, SMAD5

Caption: Proposed model demonstrating a possible mechanism for BAY to intervene in the TGFβ signalling pathway in renal fibrosis. Stimulation of sGC by BAY can activate cGKI, which can restrict TGFβ signalling by inhibition of a smad‐dependent pathway to augment target gene transcription, or a smad‐independent pathway which is mediated via Erk1/2. GTP, guanosine triphosphate.
Paper: Inhibition of the TGFβ signalling pathway by cGMP and cGMP‐dependent kinase I in renal fibrosis. Elisabeth Schinner, et al. FEBS Open Bio. 2017 Apr;7(4):550-561. PMC5377407, Figure 9
Pathway figure: Proposed model demonstrating a possible mechanism for BAY to intervene in the TGFB signalling pathway in renal fibrosis
